Organism: Methylobacterium sp. (strain 4-46)

Sub-pathway: riboflavin from 2-hydroxy-3-oxobutyl phosphate and 5-amino-6-(D-ribitylamino)uracil
Step 1 of 2: 6,7-dimethyl-8-ribityllumazine synthase, gene ribH (M446_6800), UniProt B0UHS5, EC 2.5.1.78
  (2S)-2-hydroxy-3-oxobutyl phosphate + 5-amino-6-(D-ribitylamino)uracil = 6,7-dimethyl-8-(1-D-ribityl)lumazine + phosphate + 2 H2O + H(+) [RHEA:26152]
  Evidence for the pathway: by sequence model

Pathway: riboflavin biosynthesis (cofactor biosynthesis) in Methylobacterium sp. (strain 4-46).
